ca10a (ZFIN:ZDB-GENE-051030-123)
Organism: Danio rerio
Type: Gene Ontology causal activity model

Annotated activities:
- ca10a acts causally upstream of or within swimming behavior [PMID 26218428]
Other statements:
- ca10a has no recorded location [GO_REF:0000015]